WDR24: pathway-derived functional interactions
Reactome functional interaction network. Organism: Homo sapiens.

WDR24 inhibits (-) [inhibition, same complex] CASTOR1, CASTOR2, SESN1, SESN2.
WDR24 inhibits (-) [inhibition] SAMTOR.
WDR24 is functionally linked, without direction, to [activation, inhibition] ATP6V0B, ATP6V0C, ATP6V0D1, ATP6V0D2, ATP6V0E1, ATP6V0E2, ATP6V1A, ATP6V1B1, ATP6V1B2, ATP6V1C1, ATP6V1C2, ATP6V1D, ATP6V1E1, ATP6V1E2, ATP6V1F, ATP6V1G1, ATP6V1G2, ATP6V1G3, ATP6V1H, LAMTOR1, LAMTOR2, LAMTOR3, LAMTOR4, LAMTOR5, MLST8, MTOR, RHEB, RPTOR, RRAGA, RRAGB, RRAGC, RRAGD, TCIRG1.
WDR24 is functionally linked, without direction, to [same complex, same reaction] DEPDC5, ITFG2, KICS2, KPTN, MIOS, NPRL2, NPRL3, SEC13, SEH1L, SZT2, WDR59.